Phosphoenolpyruvate
Salmo salar, Comparative Toxicogenomics Database, MeSH D010728

Effects on cell and tissue processes:
- [Dichlorodiphenyl Dichloroethylene affects cellular carbohydrate metabolic process] which results in decreased abundance of Phosphoenolpyruvate, in Hepatocytes, Cells, Cultured (PMID 29148584)
